Fatty acids: biotransformation pathway (enviPath, EAWAG-SOIL)

As group of compounds, fatty acids and fatty acid salts are naturally occurring substances in the environment and are a significant part of the normal daily diet of mammals, birds and invertebrates. Soil has a natural background concentration of fatty acids as a result of plant metabolism and microbial action. As a result of their simple structure, the environmental fate characterisation of fatty acids is well understood; with microbial degradation as the major route of transformation of fatty acids in the environment (through the cleavage of the carbon chain of fatty acids by oxidative chemistry). Fatty acids and their salts provide an excellent substrate for microbial growth, serving both as carbon sources and energy sources. Microbial metabolism of fatty acids has either the effect of either converting degradates to CO2 and ester (if used as an energy source) or converting carbon content of the fatty acid to any of the naturally occurring organic substances produced by soil micro-organisms (if used as a carbon source). In soil these compounds are rapidly degraded in soil by microbial organisms, with the DT50 value for the potassium fatty acid salt estimated to be less than one day, although studies have also indicated fatty acid DT50 values at ~3 days. Fatty acid salt chain lengths up to and including C18 are metabolised under aerobic conditions and, overall, are considered to be readily biodegradable. As a result of rapid degradation these compounds are expected not to persist in the environment. However, salt salts cannot totally dissipate in soil because of the natural content of fatty acids in the soil compartment (EPA738-R-92-0151 and EPA738-F-92-0132). Furthermore, the metabolism of fatty acids is strongly influenced by the compounds physical and chemical properties, in particular their water solubility and adsorption characteristics. For example, pKa values for the free acids heptanoic acid and dodecanoic acid range from 4.4 to 5.3, respectively, and suggest that the ionisation status and, hence, water solubility could vary depending on pH conditions in soil. Unsaturated fatty acids tend to have increased rates of metabolism, although the degree of unsaturation and position of double bonds is not highly significant. Volatilisation from soils is not considered to be a transport process or dissipation route for fatty acids in the environment.